Differentially expressed miRNAs in thyroid cancer tissues modulating the PI3K pathway
miRNA-Directed Regulation of the Main Signaling Pathways in Thyroid Cancer. Julia Ramírez-Moya, et al. Front Endocrinol (Lausanne). 2019;10:430. PMC6614345, F2

Differentially expressed miRNAs in thyroid cancer tissues modulating the PI3K pathway. Green miRNAs represent downregulated miRNAs when comparing tumoral vs. control tissue and red miRNAs represent the upregulated. Created with BioRender.

Text mining of the figure suggests these Homo sapiens genes: ST8SIA4, GRB2, PTEN, MIF, MTOR
Text mining of the figure suggests these Mus musculus genes: St8sia4, ras, Grb2, Pten, Mif, Myc, Mtor
